Pathway figure: The proposed mechanism underlying TRPA1-mediated CMF transdifferentiation and cardiac fibrosis after MI injury
Paper: TRPA1 Promotes Cardiac Myofibroblast Transdifferentiation after Myocardial Infarction Injury via the Calcineurin-NFAT-DYRK1A Signaling Pathway. Shuang Li, et al. Oxid Med Cell Longev. 2019;2019:6408352. PMC6537015, F8
Automatic matches of the figure's words to Homo sapiens gene names (unchecked): TRPA1, TGFBI, POSTN, ACTA2
Automatic matches of the figure's words to Mus musculus gene names (unchecked): Trpa1, Tgfbi, Postn, Acta2

Caption: Schematic of the proposed mechanism underlying TRPA1-mediated CMF transdifferentiation and cardiac fibrosis after MI injury. Signaling model for CMF transdifferentiation whereby MI injury upregulates TRPA1 expression, enhancing Ca2+ entry and leading to CaN activation, resulting in the translocation of NFAT to the nucleus to participate in CMF phenotypic conversion. DYRK1A, as the downstream signaling effector of TRPA1, mediates NFAT transcription factors as likely regulators of CMF transdifferentiation-related gene expression.
